Text mining of the figure suggests these Homo sapiens genes: ABCG1, ABCB11, CYP7A1, MIR758, ABCA1, LCAT

Caption: ABCA1, a major transporter that regulates HDL biogenesis and cholesterol efflux in macrophages accumulated in the artery wall, is regulated by a number of miRNAs including miR-33. miR-33 controls numerous steps of the reverse cholesterol transport pathway by regulating the expression of numerous genes associated with HDL biogenesis (ABCA1), cholesterol efflux in peripheral tissues [ABCA1 and ABCG1 (only in rodents)] and bile acid synthesis (CYP7A1) and secretion (ABCB11 and ATP8B1). In addition to miR-33, ABCA1 is highly regulated at the post-transcriptional level in several tissues by numerous miRNAs including miR-33, miR-148a, miR-144, miR-758, miR-128a, miR-27a/b, miR-26 and miR-10b. Free cholesterol in nascent HDL is further esterified to cholesteryl esters by lecithin-cholesterol acyltransferase (LCAT) leading to the formation of mature HDL particles. HDL particles deliver cholesterol to the liver via the SRB1 receptor, which is also regulated by several miRNAs including miR-185, miR-223, miR-96.
Paper: microRNAs in lipoprotein metabolism and cardiometabolic disorders. Noemi Rotllan, et al. Atherosclerosis. ;246:352-360. PMC5357236, F1
Pathway figure: microRNAs in lipoprotein metabolism and cardiometabolic disorders
